Following TLR2-ligand interaction a signaling pathway is started using MYD88 as an adaptor molecule
Toll-like receptor 2 and type 2 diabetes. Zahra Sepehri, et al. Cell Mol Biol Lett. 2016;21:2. PMC5415836, Fig. 2

Following TLR2-ligand interaction a signaling pathway is started using MYD88 as an adaptor molecule. The signaling pathway leads to the activation of several transcription factors, including NF-kB, MAPK and AP-1, and subsequently cell activation. Adapted from Bagheri et al. []

Text mining of the figure suggests these Homo sapiens genes: TLR2, MYD88, IRAK4, IRAK1, IRAK2, TAB1, TRAF6
